Drug: Ambuside (USAN/INN)
KEGG drug D02885

Properties
- Formula: C13H16ClN3O5S2
- Exact mass: 393.0220
- Mol weight: 393.87

Efficacy
- Diuretic

Cross-references
- CAS: 3754-19-6
- PubChem: 17397042
- LigandBox: D02885
- J-GLOBAL: J8.242B
